ZNF433-AS1 (Homo sapiens): relations recorded in Comparative Toxicogenomics Database

ZNF433-AS1 is affected by aristolochic acid A [PMID 33212167]; benzo[e]pyrene [PMID 30157460]; methapyrilene [PMID 30157460].